# gcvB

Organism: Escherichia coli K-12 MG1655
Source: sRNATarBase 3

Activated targets (2):
- hdeA, periplasmic acid stress chaperone HdeA: mRNA target
- hdeB, periplasmic acid stress chaperone HdeB: mRNA target

Repressed targets (7):
- cycA, D-serine/alanine/glycine:H(+)symporter: mRNA target, target positions -26..7; sRNA positions 124..161
- sstT, serine/threonine:Na(+) symporter: mRNA target, target positions -34..2; sRNA positions 64..99
- csgD, DNA-binding transcriptional dual regulator CsgD: mRNA target, target positions 56..73; sRNA positions 69..86
- lrp, DNA-binding transcriptional dual regulator Lrp: mRNA target
- dppA, dipeptide ABC transporter periplasmic binding protein: mRNA target, target positions -42..-9; sRNA positions 60..94
- oppA, oligopeptide ABC transporter periplasmic binding protein: mRNA target
- phoP, DNA-binding transcriptional dual regulator PhoP: mRNA target, target positions -28..-7; sRNA positions 148..174

Regulator gene: ncRNA
